EC 3.2.1.203: carboxymethylcellulase

Reaction catalysed:
- Endohydrolysis of (1->4)-beta-D-glucosidic linkages in (carboxymethyl)cellulose
Other names: CMCase
Comments:
- The enzyme from the acidophilic bacterium Alicyclobacillus acidocaldarius is an endo-cleaving hydrolase that cleaves beta(1->4)-linked residues.
- However, it is specific for (carboxymethyl)cellulose and does not act on cellulosic substrates such as avicel.
Class: Hydrolases (EC 3.-.-.-) > Glycosylases (EC 3.2.-.-) > Glycosidases, i.e. enzymes hydrolyzing O- and S-glycosyl compounds (EC 3.2.1.-)
